Reaction: 2 H(+) [side 1] + 3 3-methoxytyramine [side 2] + 2 ADP [side 1] + 2 phosphate [side 1] = 3 3-methoxytyramine [side 1] + 2 ATP [side 1] + 2 H2O [side 1]
Mass and charge balanced. Transport between compartments.
Compounds:
- H(+) (MNXM1; mnx:PROTON), H, charge 1, SMILES [H+]
- 3-methoxytyramine (MNXM3848; chebi:192089), C9H14NO2, charge 1, SMILES COC1=CC(CC[NH3+])=CC=C1O
- ADP (MNXM40333; chebi:456216), C10H12N5O10P2, charge -3, SMILES NC1=NC=NC2=C1N=CN2[C@@H]1O[C@H](COP(=O)([O-])OP(=O)([O-])[O-])[C@@H](O)[C@H]1O
- phosphate (MNXM9; chebi:43474), HO4P, charge -2, SMILES [H]OP(=O)([O-])[O-]
- ATP (MNXM3; chebi:30616), C10H12N5O13P3, charge -4, SMILES NC1=NC=NC2=C1N=CN2[C@@H]1O[C@H](COP(=O)([O-])OP(=O)([O-])OP(=O)([O-])[O-])[C@@H](O)[C@H]1O
- H2O (WATER; mnx:WATER), H2O, charge 0, SMILES [H]O[H]

The same reaction in each source database:
- BiGG: 2 ADP C10H12N5O10P2 [cytosol] + 2 H+ [cytosol] + 2 Phosphate [cytosol] + 3 3-Methoxytyramine [extracellular] = 2 ATP C10H12N5O13P3 [cytosol] + 2 H2O H2O [cytosol] + 3 3-Methoxytyramine [cytosol]
- VMH: 2 Water [cytosol] + 2 ATP [cytosol] + 3 3-Methoxytyramine [cytosol] => 2 h [cytosol] + 2 ADP [cytosol] + 2 hydrogenphosphate [cytosol] + 3 3-Methoxytyramine [extracellular]

Names: 3-Methoxytyramine secretion via secretory vesicle (ATP driven)

Source identifiers: BiGG 3MOXTYRESSte, VMH 3MOXTYRESSte
MetaNetX MNXR94930
